Pathway figure: Polyol accumulation in muscle and liver in a mouse model of type 2 diabetes
Paper: Polyol accumulation in muscle and liver in a mouse model of type 2 diabetes. Emily J. Gallagher, et al. J Diabetes Complications. ;30(6):999-1007. PMC4949127, F2
Automatic matches of the figure's words to Homo sapiens gene names (unchecked): ENG

Caption: Schematic with key elements of the polyol pathway and interaction with glycolysis, the pentose phosphate pathway and TCA cycle. The polyol pathway consists of two steps: (1) The conversion of glucose to sorbitol by the enzyme aldose reductase, consuming NADPH. (2) The conversion of sorbitol to fructose by the enzyme sorbitol dehydrogenase, consuming NAD+. The consumption of NADPH by the first reaction leads to decreased amounts of the antioxidant reduced glutathione (GSH), contributing to oxidative stress. Fructose can be further metabolized to fructose-3-phosphate and 3-deoxyglucosone and the formation of advanced glycation end products (AGEs). NAD+ is a cofactor for the conversion of glyceraldehyde 3-phosphate to 1,3-bisphosphoglycerate by the enzyme glyceraldehyde 3-phosphate dehydrogenase. Depletion of NAD+, leads to increased flux into the pentose phosphate pathway. Multiple arrows indicate multiple steps in a pathway. GSSG: Oxidized glutathione. TCA Cycle: Tricarboxylic acid cycle. Enzyme names are italicized. Adapted from references [–].
